Reaction: L-galactono-1,4-lactone (MNXM1105119) + 2 Cytochromes-C (MNXM731583) = 2 Cytochromes-C-Reduced (MNXM537) + L-ascorbate (MNXM727871)
Not balanced or not checked.

The same reaction in each source database:
- ModelSEED: L-Galactono-1,4-lactone + 2 Cytochromes-C = L-Ascorbate + 2 Cytochromes-C-Reduced

Names: GALACTONOLACTONE-DEHYDROGENASE-RXN; reac_340

Source identifiers: ModelSEED rxn30675
MetaNetX MNXR179338
